VTH1 (SGD:S000001435)
Organism: Saccharomyces cerevisiae S288C
Type: Gene Ontology causal activity model

Annotated activities:
- VTH1 acts in Golgi to vacuole transport [genetic interaction: PMID 8662642]
- VTH1 has signal sequence receptor activity [genetic interaction: PMID 8662642]
Other statements:
- VTH1 (located in endosome) [high throughput direct assay: PMID 14562095]
- VTH1 (located in fungal-type vacuole) [high throughput direct assay: PMID 26928762]